Pathway figure: Endothelial and Vascular Functions by Carbon Monoxide via Crosstalk With Nitric Oxide
Paper: Regulation of Endothelial and Vascular Functions by Carbon Monoxide via Crosstalk With Nitric Oxide. Yoon Kyung Choi, et al. Front Cardiovasc Med. 2021;8:649630. PMC8071856, F1
Automatic matches of the figure's words to Homo sapiens gene names (unchecked): SIRT1, NAMPT, TFAM, NRF1

Caption: CO upregulates mitochondria biogenesis, angiogenesis, and neurogenesis. (A) HO/CO–NOS/NO crosstalk may play beneficial roles in ECs through cellular communications. (B) In normoxic astrocytes, the HO-1/CO pathway upregulates HIF-1α protein level by translational facilitation through PI3K-Akt and MEK-Erk1/2 and protein stability through HIF-1α-Hsp90 binding. In contrast, HO-1-mediated BR and CO production can induce LTCC activation, and consequent Ca2+ influx triggers the AMPKα-NAMPT–SIRT1–PGC-1α signaling cascade. CO also increases Akt-dependent PGC-1α activation, NRF1/2 expression, and TFAM upregulation. PGC-1α-ERRα-mediated mitochondrial biogenic activation transiently induces hypoxia (enhanced O2 consumption) and HIF-1α stabilization. (C) HO-1/CO pathway-mediated HIF-1α stabilization transcriptionally expresses its putative target genes, such as ERRα, VEGF, SDF-1a, NAMPT, eNOS, and iNOS, which are related to mitochondria biogenesis, angiogenesis, neovascularization, neurogenesis, vascular tone, and inflammation. CO, carbon monoxide; HO-1, heme oxygenase-1; BR, bilirubin; PI3K, phosphoinositide 3-kinase; MEK, mitogen-activated protein kinase kinase; Erk, extracellular signal-regulated kinase; Hsp90, heat shock protein 90; HIF-1α, hypoxia-inducible factor-1α; LTCC, L-type Ca2+ channel; AMPKα, AMP-activated protein kinase α; SIRT1, sirtuin 1; PGC-1α, peroxisome proliferator-activated receptor-gamma coactivator-1α; NRF, nuclear factor erythroid-2-related factor; TFAM, mitochondrial transcription factor A; ERRα, estrogen-related receptor α; VEGF, vascular endothelial growth factor; SDF-1α, stromal derived factor-1α; NAMPT, nicotinamide phosphoribosyltransferase; iNOS, inducible nitric oxide synthase.
